Target: UMODL1-AS1
Organism: Homo sapiens
Identifier: Q8N2C9
Protein name: Uncharacterized protein UMODL1-AS1

Regulation collected from pathway and interaction resources:
AR (Androgen receptor) regulates transcription of UMODL1-AS1 [HTRIdb; PMID 20610535]